Organism: Homo sapiens

Regulation collected from pathway and interaction resources:
- [this gene product] ([this gene product]) acts on [this gene product] [HINT, HPRD, HPRD-phos, Kinexus, NetPath, dbPTM, iPTMnet; PMID 17192257, 26270416, 35078976, 17322306, 17924679, 18669648, 18691976, 18767875, 19007248, 19651622, 19664994, 20058876, 20068231, 20230923, 10856237, 10980595, 12832467, 19369195]
- MAPK1 (Mitogen-activated protein kinase 1) activates [this gene product] [BioGRID, Cui2007, HINT, HPRD, InnateDB, IntAct, KEGG-MEDICUS, Kinexus, Lit-BM-17, Macrophage, NCI-PID, NetPath, PhosphoSite, SIGNOR, SPIKE, Wang, iPTMnet; PMID 12016217, 12832467, 18156174, 32707033, 33961781, 34591642, 9915826, 21988832, 25241761, 10980595, 23602568, 8939914, 17906627, 10856237, 19282669]
- MAPK3 (Mitogen-activated protein kinase 3) activates [this gene product] [HINT, HPRD, InnateDB, IntAct, KEGG-MEDICUS, Kinexus, Lit-BM-17, Macrophage, NCI-PID, NetPath, PhosphoNetworks, PhosphoPoint, PhosphoSite, SIGNOR, SPIKE, Wang, iPTMnet, phosphoELM; PMID 12832467, 32707033, 9915826, 25241761, 10980595, 8939914, 17906627, 10856237, 18156174, 19282669]
- PDPK1 (3-phosphoinositide-dependent protein kinase 1) activates [this gene product] [HPRD, Lit-BM-17, Macrophage, NCI-PID, PhosphoPoint, REACH, RLIMS-P, SIGNOR, Sparser, Wang, iPTMnet; PMID 10856237, 25241761, 17906627, 10411321, 10480933, 19956600, 28314444]
- FGFR3 (Fibroblast growth factor receptor 3) acts on [this gene product] [Kinexus, PhosphoSite, REACH, RLIMS-P, Sparser, iPTMnet, phosphoELM; PMID 18156174, 25014166, 17785199, 19223461, 23936765]
- FGFR1 (Fibroblast growth factor receptor 1) acts on [this gene product] [HINT, HPRD, Lit-BM-17, PhosphoNetworks, PhosphoPoint, PhosphoSite, iPTMnet, phosphoELM; PMID 24141780, 32707033, 33961781, 12601080]
- RPS6KA1 (Ribosomal protein S6 kinase alpha-1) acts on [this gene product] [HINT, NetworKIN, Reactome; PMID 32707033, 33961781, 35271311, 17570479]
- FYN (Tyrosine-protein kinase Fyn) activates [this gene product] [HINT, HPRD, Kinexus, PhosphoSite, REACH, SIGNOR, Sparser, iPTMnet, phosphoELM; PMID 18156174, 33961781, 12601080]
- SRC (Proto-oncogene tyrosine-protein kinase Src) activates [this gene product] [HPRD, Kinexus, PhosphoSite, REACH, RLIMS-P, SIGNOR, Sparser, iPTMnet, phosphoELM; PMID 12601080, 18156174, 20969498]
- FGFR2 (Fibroblast growth factor receptor 2) acts on [this gene product] [HINT, PhosphoSite, phosphoELM; PMID 32707033, 33961781]
- MAPKAPK2 (MAP kinase-activated protein kinase 2) acts on [this gene product] [dbPTM, iPTMnet; PMID 18691976, 19369195]
- PDK1 ([Pyruvate dehydrogenase (acetyl-transferring)] kinase isozyme 1, mitochondrial) acts on [this gene product] [Kinexus, phosphoELM; PMID 10480933, 10980595]
- PEA15 (Astrocytic phosphoprotein PEA-15) inhibits [this gene product] [HINT, HPRD, Wang; PMID 12796492, 22213050]
- PPM1D (Protein phosphatase 1D) inhibits [this gene product] [DEPOD, Kinexus, SIGNOR; PMID 15206906, 10980595]
- RPS6KA2 (Ribosomal protein S6 kinase alpha-2) acts on [this gene product] [HINT, Reactome; PMID 32707033, 33961781]
- AKT1 (RAC-alpha serine/threonine-protein kinase) inhibits [this gene product] [PhosphoSite, SIGNOR; PMID 33574926]
- FLT4 (Vascular endothelial growth factor receptor 3) inhibits [this gene product] [SIGNOR, iPTMnet; PMID 12601080]
- MAPK7 (Mitogen-activated protein kinase 7) activates [this gene product] [SIGNOR; PMID 16626623]
- NR4A1 (Nuclear receptor subfamily 4immunitygroup A member 1) activates [this gene product] [HPRD, SIGNOR, Wang; PMID 16223362]
- PPP2CA (Serine/threonine-protein phosphatase 2A catalytic subunit alpha isoform) acts on [this gene product] [DEPOD; PMID 7623830]
- PPP2CB (Serine/threonine-protein phosphatase 2A catalytic subunit beta isoform) acts on [this gene product] [DEPOD; PMID 7623830]
- RPS6KB1 (Ribosomal protein S6 kinase beta-1) acts on [this gene product] [Kinexus; PMID 10856237]
- Signalling regulators without a cited paper, each acts on [this gene product]: FGFR4 [PhosphoSite, phosphoELM]
- Signalling regulators without a cited paper, each activates [this gene product]: MAP2K1 [Cui2007, Wang]
- AR (Androgen receptor) regulates transcription of [this gene product] [HTRIdb; PMID 20610535]
- FOXO1 (Forkhead box protein O1) induces transcription of [this gene product] [HOCOMOCO, TFactS, DoRothEA confidence A; PMID 12351634]
- FOXP3 (Forkhead box protein P3) regulates transcription of [this gene product] [HTRIdb; PMID 20554955]
- NR3C1 (Glucocorticoid receptor) induces transcription of [this gene product] [TRRUST, DoRothEA confidence D; PMID 11705993]
- hsa-miR-218 targets the mRNA of [this gene product] [miRTarBase; PMID 25943352]
- Small molecules without a cited paper, each acts on [this gene product]: 25141092, 5330286 [CancerDrugsDB]
- Phosphorylation at Ser19 by AKT1 [PhosphoSite, SIGNOR; PMID 33574926]
- Dephosphorylation at Ser227 by PPM1D [SIGNOR; PMID 15206906]
- Phosphorylation at Ser227 by PDPK1 [NCI-PID, REACH, RLIMS-P, SIGNOR, Sparser; PMID 10411321, 10480933, 10856237, 19956600, 28314444]; [this gene product] [HPRD, KEA, PhosphoSite, phosphoELM; PMID 17192257, 18691976, 20230923, 10980595]; PPM1D [KEA, SIGNOR; PMID 10980595, 15206906]; MAPK3 [SIGNOR; PMID 10980595]; PDK1 [KEA; PMID 10980595]
- Phosphorylation at Thr231 by [this gene product] [HPRD, KEA, PhosphoSite, phosphoELM; PMID 17192257]
- Phosphorylation at Thr365 by [this gene product] [HPRD, KEA, PhosphoSite, phosphoELM; PMID 17192257, 18669648, 18691976, 18767875, 19651622, 20230923]
- Dephosphorylation at Ser369 by PPM1D [SIGNOR; PMID 15206906]
- Phosphorylation at Ser369 by [this gene product] [HPRD, KEA, PhosphoSite, phosphoELM; PMID 17322306, 18669648, 18691976, 19651622, 20230923, 17192257]; PPM1D [SIGNOR; PMID 15206906]
- Dephosphorylation at Ser386 by PPM1D [SIGNOR; PMID 15206906]
- Phosphorylation at Ser386 by [this gene product] [KEA, RLIMS-P, Reactome; PMID 10856237, 17225856, 19956600, 23936765, 27732676]; MAPKAPK2 [dbPTM; PMID 18691976, 19369195]; PPM1D [SIGNOR; PMID 15206906]; RPS6KB1 [KEA; PMID 10856237]
- Phosphorylation at Tyr470 by SRC [KEA, PhosphoSite; PMID 18156174]; FYN [KEA, PhosphoSite; PMID 18156174]
- Phosphorylation at Tyr483 by SRC [KEA, PhosphoSite; PMID 18156174]; FYN [KEA, PhosphoSite; PMID 18156174]
- Phosphorylation at Tyr488 by SRC [KEA, PhosphoSite, SIGNOR, phosphoELM; PMID 18156174]; FYN [KEA, PhosphoSite, phosphoELM; PMID 18156174]; FGFR3 [KEA, PhosphoSite, phosphoELM; PMID 18156174]; FGFR1 [PhosphoSite, phosphoELM]; MAPK1 [PhosphoSite]; FGFR2 [PhosphoSite, phosphoELM]; FGFR4 [PhosphoSite, phosphoELM]
- Phosphorylation at Tyr529 by FGFR3 [KEA, PhosphoSite, REACH, RLIMS-P, Sparser; PMID 18156174, 17785199, 19223461, 23936765]; SRC [KEA, PhosphoSite, REACH, RLIMS-P, SIGNOR, Sparser; PMID 18156174, 20969498]; FYN [KEA, PhosphoSite, REACH, SIGNOR, Sparser; PMID 18156174]; MAPK3 [PhosphoSite]; MAPK1 [PhosphoSite]
- Dephosphorylation at Thr577 by PPM1D [SIGNOR; PMID 15206906]
- Phosphorylation at Thr577 by MAPK3 [KEA, PhosphoNetworks, PhosphoSite, SIGNOR, phosphoELM; PMID 10980595]; PPM1D [SIGNOR; PMID 15206906]; MAPK1 [KEA; PMID 10980595]; PDK1 [KEA; PMID 10480933]
- Phosphorylation at Tyr580 by SRC [KEA, PhosphoSite; PMID 18156174]; FYN [KEA, PhosphoSite; PMID 18156174]
- Phosphorylation at Thr581 by [this gene product] [HPRD, KEA, PhosphoSite; PMID 17192257]
- Phosphorylation at Tyr644 by SRC [KEA, PhosphoSite; PMID 18156174]; FYN [KEA, PhosphoSite; PMID 18156174]
- Phosphorylation at Tyr707 by FGFR1 [HPRD, KEA, PhosphoNetworks, PhosphoSite, phosphoELM; PMID 12601080]; SRC [HPRD, KEA, PhosphoSite, phosphoELM; PMID 12601080]; FLT4 [SIGNOR; PMID 12601080]; FYN [HPRD, KEA, PhosphoSite, phosphoELM; PMID 12601080]
- Phosphorylation at Ser715 by [this gene product] [HPRD, KEA, PhosphoSite, phosphoELM; PMID 17192257, 17924679, 18669648, 18691976, 19007248, 19651622, 19664994, 20058876, 20068231]
- Binding partners, no direction known: CSNK2B [HINT, IntAct, SPIKE; PMID 10094392, 32707033, 33961781, 35271311]; HAT1 [Cui2007, Wang]; KAT7 [Cui2007, Wang]; SPRED2 [HINT, IntAct; PMID 37149146, 32814053]

Intercellular roles and location: intracellular, receptor
NetPath pathways: Brain-derived neurotrophic factor (BDNF); Epidermal growth factor receptor (EGFR); Fibroblast growth factor-1 (FGF1); Follicle-stimulating hormone (FSH)

Target: RPS6KA3
Identifier: P51812
Protein name: Ribosomal protein S6 kinase alpha-3